Type: protein
Organism: Homo sapiens

Curated causal relations that act on it:
- decanoic acid (chemical) up-regulates the activity of [this protein] by chemical activation.
  Evidence (PMID 31160049; Homo sapiens, HEK-293A cell; Ligand-GPCR dataset): Here we systematically quantified ligand-induced interactions between 148 GPCRs and all 11 unique G alpha subunit C-termini. For each receptor, we probed chimeric G alpha subunit activation via a transforming growth factor-alpha (TGF alpha) shedding response in HEK293 cells lacking endogenous Gq/11- and G12/13- signaling.   We defined positive coupling if any member of the subfamily scored LogRAi ≥ -1 and negative coupling if all of the members scored LogRAi < -1 (Figure 3A-B). ROC analysis gives AUC = 0.78 (Figure S4A) when considering high-confidence known coupling data and suggested a threshold of LogRAi ≥ -1.0 for defining true couplings.   The score associated to this interaction has a LogRAi ≥ -1.0.

Regulated entity: GPR84
Identifier: Q9NQS5
Protein name: G protein-coupled receptor 84